Type: complex
Organism: Homo sapiens

Targets:
1. [this complex] up-regulates the activity of GNAS by binding. PMID 35324283

Regulator: Amylin receptor 3 complex
Identifier: SIGNOR-C668
Members: CALCR, RAMP3